L-threonate degradation

Organisms with evidence: Haemophilus influenzae Rd KW20, Cupriavidus necator H16
Source: MetaCyc
The source copy stores no step order; order and directions below are inferred from shared metabolites.

Reactions in order:
1. L-threonate + NAD+ => 2-dehydro-L-erythronate + NADH + H+ (EC 1.1.1.411; RXN-18590)
   enzyme: L-threonate dehydrogenase [Haemophilus influenzae], encoded by ltnD (HI_1010)
2. 2-dehydro-L-erythronate <=> 3-dehydro-L-erythronate (EC 5.3.1.35; RXN-18592)
   enzyme: 2-dehydro-D-threonate isomerase [Haemophilus influenzae], encoded by otnI (HI_1013)
3. ATP + 3-dehydro-L-erythronate => ADP + 3-dehydro-4-phospho-L-erythronate + H+ (EC 2.7.1.217; RXN-18595)
   enzyme: 3-dehydro-D-threonate 4-kinase [Ralstonia eutropha], encoded by otnK (H16_A1561)
4. 3-dehydro-4-phospho-L-erythronate + H+ => glycerone phosphate + CO2 (EC 4.1.1.104; RXN-18588)
   enzyme: 3-dehydro-4-phospho-D-threonate decarboxylase [Haemophilus influenzae], encoded by otnC (HI_1012)

Genes (4): ltnD, otnI, otnK, otnC

Identifier: PWY-7874
Pathway class: Carboxylic Acid Degradation
Expected taxonomic range: Bacteria
